Organism: Escherichia coli K-12 MG1655
EC: 2.7.1.59
General function: Involved in N-acetylglucosamine kinase activity
Specific function: Catalyzes the phosphorylation of N-acetyl-D-glucosamine (GlcNAc) derived from cell-wall degradation, yielding GlcNAc-6-P. Has also low level glucokinase activity in vitro

Pathways:
Amino sugar and nucleotide sugar metabolism I (PW000886); Amino sugar and nucleotide sugar metabolism II (PW000887); Amino sugar and nucleotide sugar metabolism III (PW000895); Amino sugar and nucleotide sugar metabolism (ec00520)

Reactions:
N-Acetyl-D-glucosamine + Adenosine triphosphate + N-Acetylglucosamine => N-Acetyl-D-Glucosamine 6-Phosphate + Adenosine diphosphate + Hydrogen ion + ADP

Metabolites:
Adenosine triphosphate; ADP; Hydrogen ion; N-Acetyl-D-glucosamine; N-Acetyl-D-Glucosamine 6-Phosphate; N-Acetylglucosamine

References:
PMID 9278503, PMID 16738553, PMID 15157072, PMID 8905232, PMID 15489439

Protein: N-acetyl-D-glucosamine kinase (nagK, b1119, UniProt P75959); also called GlcNAc kinase